PI3K/AKT signalling pathway in CECs
The role of the PI3K/AKT signalling pathway in the corneal epithelium: recent updates. Kuangqi Chen, et al. Cell Death Dis. 2022 May;13(5):513. PMC9156734, F2

Damage to CECs, WIN, and CAP can increase the Ca2+ concentration in the cytosol, respectively, which induce ectodomain shedding of EGF (and/or HB-EGF) via activation of ADAM and/or MMPs in the plasma membrane and extracellular matrix. The growth factors, insulin, and NK-1 induce PI3K phosphorylation by binding to their receptors in the plasma membrane. Activated PI3K subsequently phosphorylates lipids on the cell membrane to form the second messenger PIP3, leading to the phosphorylation of AKT. Then, AKT mediates downstream responses by phosphorylating or inducing the formation of complexes composed of various downstream molecules, such as mTOR, ROS, and GSK3β. Specifically, mTOR is an important molecule downstream of AKT, and AKT activation indirectly activates mTORC1, promoting cell migration and proliferation, and inhibiting inflammation and apoptosis. AKT, an antiapoptotic factor, also inhibits cell apoptosis through eliminating excessive ROS in cytosol. However, produced by NADPH oxidase, a low or moderate level of ROS act as a second messenger of PI3K and inhibitor of Phosphatase and tensin homologue, both of which promote activation of AKT. Activated AKT also phosphorylates GSK3β and reduces its activity, thereby promoting cell migration and proliferation. All of the above effects promote the healing of the CE together. NOX, NADPH oxidase; INSR, Insulin receptor; IGFBP3, Insulin-like growth factor-binding protein 3; α3β1-INT, α3β1 integrin; IRS2, Insulin receptor substrate 2; TSC2, Tuberous sclerosis complex 2; Bax, Bcl-2-associated X protein; Bad, Bcl-2-associated agonist of cell death protein; Bim, Bcl-2-like protein 11; CytC, cytochrome c; PXN, Paxillin; PCNA, Proliferating cell nuclear antigen; CDK, Cyclin-dependent kinase; PTEN, Phosphatase and tensin homologue; WIN, MAP kinase kinase kinase win; CAP, capsaicin; CB1, cannabinoid receptor 1; TRPV1, transient receptor potential vanilloid 1; PARP, poly (ADP-ribose) polymerase; MIP-1β, macrophage inflammatory protein 1β; MIP-1α, macrophage inflammatory protein 1α; ADAM, a disintegrin and metalloproteinase.

Candidate Homo sapiens genes, from OCR of the figure and alias matching: TRPV1, RPS6, SRC, EGF, TSC2, EIF5A, PCNA, MYC, PTEN, IGFBP3, IRS2, BAD, BAX, IGF1, IGF1R, INSR, PXN
